EC 1.14.19.38: acyl-lipid Delta(6)-acetylenase

Reaction catalysed:
- (6Z,9Z,12Z)-octadecatrienoyl-containing glycerolipid + 2 Fe(II)-[cytochrome b5] + O2 + 2 H(+) = a (9Z,12Z)-octadeca-9,12-dien-6-ynoyl-containing glycerolipid + 2 Fe(III)-[cytochrome b5] + 2 H2O
- (6Z,9Z,12Z,15Z)-octadecatetraenoyl-containing glycerolipid + 2 Fe(II)-[cytochrome b5] + O2 + 2 H(+) = a (9Z,12Z,15Z)-octadeca-9,12,15-trien-6-ynoyl-containing glycerolipid + 2 Fe(III)-[cytochrome b5] + 2 H2O
Comments:
- The enzyme, characterized from the moss Ceratodon purpureus, converts the double bond at position 6 of gamma-linolenate and stearidonate into a triple bond.
- The product of the latter, dicranin, is the main fatty acid found in C. purpureus.
- The enzyme contains a cytochrome b5 domain that acts as the direct electron donor to the desaturase active site.
- The enzyme also has the activity of EC 1.14.19.47.
Class: Oxidoreductases (EC 1.-.-.-) > Acting on paired donors, with incorporation or reduction of molecular oxygen. The oxygen incorporated need not be derived from O2 (EC 1.14.-.-) > With oxidation of a pair of donors resulting in the reduction of molecular oxygen to two molecules of water (EC 1.14.19.-)
Rhea reactions: (6Z,9Z,12Z)-octadecatrienoyl-containing glycerolipid + 2 Fe(II)-[cytochrome b5] + O2 + 2 H(+) = a (9Z,12Z)-octadeca-9,12-dien-6-ynoyl-containing glycerolipid + 2 Fe(III)-[cytochrome b5] + 2 H2O (RHEA:46536); (6Z,9Z,12Z,15Z)-octadecatetraenoyl-containing glycerolipid + 2 Fe(II)-[cytochrome b5] + O2 + 2 H(+) = a (9Z,12Z,15Z)-octadeca-9,12,15-trien-6-ynoyl-containing glycerolipid + 2 Fe(III)-[cytochrome b5] + 2 H2O (RHEA:46540)
Pathways recorded on its proteins:
- Lipid metabolism; polyunsaturated fatty acid biosynthesis (1)

Swiss-Prot proteins (1 in 1 organisms):
- Ceratodon purpureus (Fire moss) (Dicranum purpureum): Q9LEN0
